# Cefmetazole sodium (JP19/USP)
KEGG drug D00911
Also called: Zefazone (TN)

Properties:
  Formula: C15H16N7O5S3. Na
  Exact mass: 493.0273
  Mol weight: 493.52

Efficacy:
  Antibacterial, Cell wall biosynthesis inhibitor

Targets:
  penicillin binding protein

Pathways of the targets:
  Peptidoglycan biosynthesis (ko00550)

Class:
  Antibacterial
  DG01710  beta-Lactam antibiotic
  DG01714  Cephalosporin skeleton group
  DG01488  Cephem
  DG01775  Second-generation cephalosporin

Classification:
  Anatomical Therapeutic Chemical (ATC) classification > J ANTIINFECTIVES FOR SYSTEMIC USE > J01 ANTIBACTERIALS FOR SYSTEMIC USE > J01D OTHER BETA-LACTAM ANTIBACTERIALS > J01DC Second-generation cephalosporins > J01DC09 Cefmetazole
  Therapeutic category of drugs in Japan > 6  Agents against pathologic organisms and parasites > 61  Antibiotics > 613  Acting mainly on gram-positive and gram-negative bacteria > 6132  Cephem antibioitics
  Drug groups > Antibacterial > DG01710  beta-Lactam antibiotic > DG01714  Cephalosporin skeleton group > DG01488  Cephem > DG00565  Cefmetazole
  Drug groups > Antibacterial > DG01775  Second-generation cephalosporin > DG00565  Cefmetazole
  Drug classes > Antibacterial > DG01488  Cephem
  Antimicrobials > Antibacterials > Cell wall biosynthesis inhibitor, beta-lactam > Second-generation cephalosporin
  Drugs listed in the Japanese Pharmacopoeia > Chemicals

Comment:
  Same as: C08104
  Therapeutic category: 6132
  ATC code: J01DC09
  Chemical structure group: DG00565
  Product (DG00565): D00911<JP>

Cross-references:
  CAS: 56796-39-5
  PubChem: 7847974
  ChEBI: 3490
  LigandBox: D00911
  J-GLOBAL: J67.779E
